Reaction: N,N'-diacetylchitobiose = CHITIN + H2O
Not balanced or not checked.
Compounds:
- N,N'-diacetylchitobiose (MNXM1106005; chebi:28681), C16H28N2O11, charge 0, SMILES CC(=O)N[C@H]1[C@H](O[C@H]2[C@H](O)[C@@H](NC(C)=O)C(O)O[C@@H]2CO)O[C@H](CO)[C@@H](O)[C@@H]1O
- CHITIN (MNXM727702; seedM:cpd22519), C32H52N4O21*2, charge 0, SMILES [*]O[C@@H]1O[C@H](CO)[C@@H](O[C@@H]2O[C@H](CO)[C@@H](O[C@@H]3O[C@H](CO)[C@@H](O[C@@H]4O[C@H](CO)[C@@H](O[*])[C@H](O)[C@H]4NC(C)=O)[C@H](O)[C@H]3NC(C)=O)[C@H](O)[C@H]2NC(C)=O)[C@H](O)[C@H]1NC(C)=O
- H2O (WATER; mnx:WATER), H2O, charge 0, SMILES [H]O[H]

The same reaction in each source database:
- ModelSEED: H2O + CHITIN = Chitobiose

Names: N,N'-diacetylchitobiose synthase; RXN-12554.c; RXN-12554.e
EC numbers: 3.2.1.-
Source identifiers: ModelSEED rxn22996, ModelSEED rxn22997
MetaNetX MNXR176448
